Pathway figure: Canonical Wnt/Beta-catenin signaling pathway
Paper: CTNNB1 syndrome mouse models. Duško Lainšček, et al. Mamm Genome. 2025 Jan 20;36(2). PMC12130087, F1
Candidate Homo sapiens genes, from OCR of the figure and alias matching: LRP5, LRP6, CTNNB1, APC

Caption: The canonical Wnt/β-catenin signaling pathway. When the Wnt pathway is activated, the Wnt ligand binds to the Frizzled receptor and LRP5/6, recruiting Dishevelled (DVL), which disrupts the formation of the destruction complex (GSK-3β, CK1α, Axin, and APC). This prevents β-catenin degradation, allowing it to accumulate in the cytoplasm and translocate to the nucleus, where it acts as a co-activator of LEF1/TCFs to promote gene transcription. In the absence of Wnt signaling, the destruction complex phosphorylates β-catenin, leading to its ubiquitination by the SCF complex and subsequent degradation via the proteasome
